Relations of Homo sapiens MEF2C in PhosphoSitePlus, through Pathway Commons

MEF2C has its phosphorylation controlled by CDK1 [PMID 15340086, 16478538, 20164059, 23186163, 23312004, 23836654 and 2 more]; MAPK14 [PMID 9069290, 9384584, 9858528, 26660426]; MAPK7 [PMID 9069290, 9384584, 11238956, 12640115, 12826611, 17003042 and 1 more]; MARK3 [PMID 19351860, 19651622, 20164059, 20562096, 21413766, 21659604 and 15 more]; MYLK2 [PMID 21556048]; MYLK3 [PMID 21556048].
MEF2C has its state changed by MAPK14 [PMID 9069290, 9384584, 9858528, 9988769, 10330143, 10805738 and 1 more].